Pathway figure: Unraveling the metabolic network and key bioactive compound accumulation during critical developmental stages of Gastrodia elata
Paper: Unraveling the metabolic network and key bioactive compound accumulation during critical developmental stages of Gastrodia elata. Jingling Duan, et al. Front Plant Sci. 2026 May 01;17(NA). PMC13176193, F8

Caption: Energy metabolic pathways of Gastrodia elata at three developmental stages
